Possible Homo sapiens genes, matched automatically to the figure's text: IHH, SHH, GLI2, JAG1, DLL4, FZD7, GLI1, FBXW7, HES5, HES2, HES3, HES4, CTNNB1, EVC, DKK1, HES1, SMO

Caption: Developmental pathways co-opted during viral oncogenesis. Viruses deregulate developmental signaling to support malignant transformation and disease progression, via a variety of mechanisms, including (but not limited) to, increased proliferation and cell survival, induced stemness to improve fitness of the cancer cells, accrued neo-vascularization, activation of the epithelial-to-mesenchymal transition (EMT), evasion of tumor-targeting immune response. Inhibitors of developmental pathways may prevent the acquisition of new properties by the cancer cells, such as virus-induced transcriptional, metabolic, and functional reprogramming. Each color is associated with a specific virus and the cell processes controlled the developmental pathway.
Paper: When Viruses Cross Developmental Pathways. Pankaj Trivedi, et al. Front Cell Dev Biol. 2021;9:691644. PMC8375270, F5
Pathway figure: When Viruses Cross Developmental Pathways
